Regulon: T-box(Ile) regulon
Species: Lactococcus lactis subsp. cremoris SK11
Database: RegPrecise 3
Biological process: Amino acid metabolism
Effector: Ile-tRNA
Regulator family: RF00230
Regulog: T-box(Ile) - Streptococcaceae
Regulator type: RNA regulatory element
Size: 1 genes in 1 operons
Method: comparative genomics reconstruction; positions are relative to the first gene's start codon

Regulated operons:
- ileS. Element: TCTAATTTTACTGAC... at -354 (score 52.3). Genes: ileS (LACR_2056): Isoleucyl-tRNA synthetase (EC 6.1.1.5).
